Kinetic measurements of one enzymatic reaction
Enterococcus faecalis: Acyltransferases (EC 2.3.1), aacA-aphD (P0A0C2). Source: Prodigious substrate specificity of AAC(6')-APH(2''), an aminoglycoside antibiotic resistance determinant in enterococci and staphylococci (PMID 10021417).
  forward direction; rate law Substrate inhibition; recombinant; pH 7; kcat/Km(Kanamycin B) 1.7e+05 M^-1 s^-1, Ki(Kanamycin B) 2.31e-05 ± 1.51e-05 M, concentration(Acetyl-CoA) 0.0001 M, concentration(unknown compound) 0.0008 mg/ml, kcat 1.3 ± 0.5 s^-1, Km(Kanamycin B) 7.5e-06 ± 5e-06 M

Reaction: Acetyl-CoA + Kanamycin B <-> Coenzyme A + N6'-Acetylkanamycin-B (SABIO-RK)